Organism: Homo sapiens
Source: CORUM
Cell line: 293T-REx cells
Purification: cosedimentation through density gradient; tandem affinity purification
Reference: PMID 22325352

Subunits (4):
- RNF2 (ring finger protein 2): E3 ubiquitin-protein ligase RING2
- YAF2 (YY1 associated factor 2): YY1-associated factor 2
- PCGF1 (polycomb group ring finger 1): Polycomb group RING finger protein 1
- RING1 (ring finger protein 1): E3 ubiquitin-protein ligase RING1

Complex: PRC1.1b complex
PCGF1 target genes were enriched for gene ontology (GO) terms including cell junction organization and striated muscle-cell differentiation.
Functions: regulation of DNA-templated transcription; PRC1 complex
